# Prostaglandin E2 derivative
KEGG drug group DG01959

Class:
- Hormonal agent
- DG01961  Prostaglandin derivative

Members:
- D01891  Enprostil (JAN/USAN/INN)
- Dinoprostone
- D00079  Dinoprostone (JAN/USP/INN)  <JP/US>
- D03269  Dinoprostone betadex (JAN)
- D02725  Sulprostone (USAN/INN)
